Caption: Microbial elicitors activate secondary messengers, which in turn trigger hormone signaling pathways and transcription factors to produce secondary metabolites through a complex cross-talk mechanism. While the integrative model provides a conceptual framework, future validation requires incorporation of quantitative network analysis approaches such as co-occurrence networks, correlation-based microbial interaction matrices, and dynamic modeling of signaling cascades. These approaches can help identify keystone taxa, quantify interaction strengths, and resolve unresolved aspects such as microbial antagonism and stability within consortia. Additionally, gap-filling hypotheses regarding functional redundancy and competitive exclusion within microbial communities needs to be experimentally validated to improve predictive modeling of consortium performance
Paper: Microbial elicitors to metabolic reprogramming: an integrative model of plant-microbe interactions. Dulali Bala Hembram, et al. Front Microbiol. 2026 Apr 28;17(NA). PMC13161664, F7
Pathway figure: Microbial elicitors activate secondary messengers, which in turn trigger hormone signaling pathways and transcription factors to produce secondary metabolites through a complex cross-talk mechanism
